Relations of Homo sapiens HRK in Comparative Toxicogenomics Database, through Pathway Commons
Gene-to-gene relations here were derived automatically, often by joining two papers through a shared chemical. They need not mean that one gene acts on the other.

HRK has its expression controlled by NFE2L2 [PMID 23023193]; NOG [PMID 27188386]; PSME4 [PMID 32368861].
HRK is affected by 1,1,1-Trichloro-2-(o-chlorophenyl)-2-(p-chlorophenyl)ethane [PMID 18204070]; 2,2',4,4'-Tetrabromodiphenyl ether [PMID 19095052, 25697951]; 3,3'-diindolylmethane [PMID 22514694]; 5-aza-2'-deoxycytidine [PMID 23300844]; Arsenic Trioxide [PMID 19730151, 20471514, 24345465]; CGP 52608 [PMID 28238834]; Copper [PMID 24690739, 30911355]; N(alpha)-methyl-L-tryptophan [PMID 31054353]; N-acetylsphingosine [PMID 24420784]; N-methyl-4-phenylpyridinium [PMID 24399507, 28801915]; Zinc deficiency [PMID 18356318]; acrylamide [PMID 30807115, 32763439]; aldehyde [PMID 25014914]; amiodarone [PMID 19774075]; benzo[a]pyrene [PMID 27901495]; bisphenol A [PMID 31601247, 31715268, 32156529, 32365465, 33670352]; butanal [PMID 26079696]; chelator [PMID 30911355]; cisplatin [PMID 23300844, 27392435]; copper(II) sulfate [PMID 19549813]; crocidolite asbestos [PMID 17331233, 29523930]; cyclosporin A [PMID 25562108]; decabromodiphenyl ether [PMID 24834073]; disulfiram [PMID 24690739]; dorsomorphin [PMID 27188386].
HRK is affected by doxorubicin [PMID 30031762]; entinostat [PMID 26272509, 27188386]; folic acid [PMID 16361273]; fulvestrant [PMID 31601247]; lead(0) [PMID 19921347]; leflunomide [PMID 28988120, 29427785]; mercury dibromide [PMID 26272509, 27188386]; methamphetamine [PMID 25290377]; methylmercury chloride [PMID 28001369]; motexafin gadolinium [PMID 16357179]; p-chloromercuribenzoic acid [PMID 26272509, 27188386]; panobinostat [PMID 26272509, 27188386]; paraquat [PMID 18836921]; pentanal [PMID 26079696]; phenylmercury acetate [PMID 27188386]; poly(ethylene glycol) [PMID 24888373]; propanal [PMID 26079696]; pyrethrins [PMID 35321623]; rotenone [PMID 29955902]; silicon dioxide [PMID 25895662]; sphingosine 1-phosphate [PMID 24399507, 24420784]; sunitinib [PMID 31533062]; tamoxifen [PMID 14699072]; trichostatin A [PMID 24935251]; tunicamycin [PMID 29453283].
HRK is affected by valproic acid [PMID 24935251, 27188386]; vorinostat [PMID 27188386]; zinc acetate [PMID 16357179].
HRK is in a complex with RORA.